Electron-transferring flavoprotein
KEGG compound C04253
Also called: Electron-transfer flavoprotein; Oxidized [electron-transfer flavoprotein]

[Reactions]
  Acyl-CoA + Electron-transferring flavoprotein <=> 2,3-Dehydroacyl-CoA + Reduced electron-transferring flavoprotein (R00392, EC 1.3.8.7, 1.3.8.8)
  Sarcosine + Tetrahydrofolate + Electron-transferring flavoprotein <=> Glycine + 5,10-Methylenetetrahydrofolate + Reduced electron-transferring flavoprotein (R00611, EC 1.5.8.3)
  Short-chain acyl-CoA + Electron-transferring flavoprotein <=> Short-chain trans-2,3-dehydroacyl-CoA + Reduced electron-transferring flavoprotein (R01178, EC 1.3.8.1)
  N,N-Dimethylglycine + Tetrahydrofolate + Electron-transferring flavoprotein <=> Sarcosine + 5,10-Methylenetetrahydrofolate + Reduced electron-transferring flavoprotein (R01565, EC 1.5.8.4)
  Dimethylamine + H2O + Electron-transferring flavoprotein <=> Methylamine + Formaldehyde + Reduced electron-transferring flavoprotein (R01588, EC 1.5.8.1)
  Glutaryl-CoA + Electron-transferring flavoprotein <=> Crotonoyl-CoA + Reduced electron-transferring flavoprotein + CO2 (R02488, EC 1.3.8.6)
  Trimethylamine + H2O + Electron-transferring flavoprotein <=> Dimethylamine + Formaldehyde + Reduced electron-transferring flavoprotein (R02511, EC 1.5.8.2)
  2-Methylbutanoyl-CoA + Electron-transferring flavoprotein <=> 2-Methylbut-2-enoyl-CoA + Reduced electron-transferring flavoprotein + H+ (R03169, EC 1.3.8.5)
  3-Methylbutanoyl-CoA + Electron-transferring flavoprotein <=> 3-Methylcrotonyl-CoA + Reduced electron-transferring flavoprotein (R04096, EC 1.3.8.4)
  Electron-transferring flavoprotein + Propanoyl-CoA <=> Reduced electron-transferring flavoprotein + Propenoyl-CoA (R04432, EC 1.3.8.1)
  Reduced electron-transferring flavoprotein + Ubiquinone <=> Electron-transferring flavoprotein + Ubiquinol (R04433, EC 1.5.5.1)
  Benzylsuccinyl-CoA + 2 Electron-transferring flavoprotein <=> E-Phenylitaconyl-CoA + 2 Reduced electron-transferring flavoprotein (R05584, EC 1.3.8.3)
  L-Prolyl-[pcp] + 2 Electron-transferring flavoprotein <=> Pyrrole-2-carbonyl-[pcp] + 2 Reduced electron-transferring flavoprotein (R06747, EC 1.3.8.14)
  Cyclohex-1-ene-1-carbonyl-CoA + Electron-transferring flavoprotein <=> Cyclohexa-1,5-diene-1-carbonyl-CoA + Reduced electron-transferring flavoprotein (R09252, EC 1.3.8.10)
  (2S)-Methylsuccinyl-CoA + Electron-transferring flavoprotein <=> 2-Methylfumaryl-CoA + Reduced electron-transferring flavoprotein (R09293, EC 1.3.8.12)
  Glutaryl-CoA + Electron-transferring flavoprotein <=> Glutaconyl-1-CoA + Reduced electron-transferring flavoprotein (R10074, EC 1.3.8.6)
  Cyclohexane-1-carbonyl-CoA + Electron-transferring flavoprotein <=> Cyclohex-1-ene-1-carbonyl-CoA + Reduced electron-transferring flavoprotein (R10601, EC 1.3.8.11)
  4-Trimethylammoniobutanoyl-CoA + Electron-transferring flavoprotein <=> (E)-4-(Trimethylammonio)but-2-enoyl-CoA + Reduced electron-transferring flavoprotein (R11600, EC 1.3.8.13)
  Phloretate + Electron-transferring flavoprotein <=> 4-Coumarate + Reduced electron-transferring flavoprotein (R12534, EC 1.3.8.15)
  Phenylpropanoate + Electron-transferring flavoprotein <=> trans-Cinnamate + Reduced electron-transferring flavoprotein (R12535, EC 1.3.8.15)
  3-(1H-Indol-3-yl)propanoate + Electron-transferring flavoprotein <=> 3-Indoleacrylate + Reduced electron-transferring flavoprotein (R12536, EC 1.3.8.15)

[Comment]
  Generic compound in reaction hierarchy

[Cross-references]
  PubChem: 6918
